Organism: not recorded
Cofactors: Magnesium
EC: 3.1.3.25

## Reactions catalysed
1D-myo-Inositol 3-phosphate + Water <=> Inositol + Phosphate

Enzyme or complex: Inositol-1-monophosphatase  (Inositol-1-monophosphatase, SGR_1672, UniProt B1VXN5)